MNXR157405: Fatty Acid Beta Oxidation (C6->C4), Mitochondrial

Reaction: NADH (MNXM10) + acetyl-CoA (MNXM1104266) + butanoyl-CoA (MNXM1104300) + FADH2 (MNXM1105762) + 3 H(+) (MNXM1) = hexanoyl-CoA (MNXM1103616) + FAD (MNXM1364149) + CoA (MNXM727276) + NAD(+) (MNXM8) + H2O (WATER)
Mass and charge balanced.
Compounds:
- NADH (MNXM10; chebi:57945), C21H27N7O14P2, charge -2, SMILES NC(=O)C1=CN([C@@H]2O[C@H](COP(=O)([O-])OP(=O)([O-])OC[C@H]3O[C@@H](N4C=NC5=C4N=CN=C5N)[C@H](O)[C@@H]3O)[C@@H](O)[C@H]2O)C=CC1
- acetyl-CoA (MNXM1104266; chebi:57288), C23H34N7O17P3S, charge -4, SMILES CC(=O)SCCNC(=O)CCNC(=O)[C@H](O)C(C)(C)COP(=O)([O-])OP(=O)([O-])OC[C@H]1O[C@@H](N2C=NC3=C2N=CN=C3N)[C@H](O)[C@@H]1OP(=O)([O-])[O-]
- butanoyl-CoA (MNXM1104300; chebi:57371), C25H38N7O17P3S, charge -4, SMILES CCCC(=O)SCCNC(=O)CCNC(=O)[C@H](O)C(C)(C)COP(=O)([O-])OP(=O)([O-])OC[C@H]1O[C@@H](N2C=NC3=C2N=CN=C3N)[C@H](O)[C@@H]1OP(=O)([O-])[O-]
- FADH2 (MNXM1105762; chebi:58307), C27H33N9O15P2, charge -2, SMILES CC1=CC2=C(C=C1C)N(C[C@H](O)[C@H](O)[C@H](O)COP(=O)([O-])OP(=O)([O-])OC[C@H]1O[C@@H](N3C=NC4=C3N=CN=C4N)[C@H](O)[C@@H]1O)C1=C(N2)C(=O)NC(=O)N1
- H(+) (MNXM1; mnx:PROTON), H, charge 1, SMILES [H+]
- hexanoyl-CoA (MNXM1103616; chebi:62620), C27H42N7O17P3S, charge -4, SMILES CCCCCC(=O)SCCNC(=O)CCNC(=O)[C@H](O)C(C)(C)COP(=O)([O-])OP(=O)([O-])OC[C@H]1O[C@@H](N2C=NC3=C2N=CN=C3N)[C@H](O)[C@@H]1OP(=O)([O-])[O-]
- FAD (MNXM1364149; chebi:57692), C27H33N9O15P2, charge 0, SMILES CC1=CC2=C(C=C1C)N(C[C@H](O)[C@H](O)[C@H](O)COP(=O)(O)OP(=O)(O)OC[C@H]1O[C@@H](N3C=NC4=C3N=CN=C4N)[C@H](O)[C@@H]1O)C1=NC(=O)NC(=O)C1=N2
- CoA (MNXM727276; chebi:57287), C21H32N7O16P3S, charge -4, SMILES CC(C)(COP(=O)([O-])OP(=O)([O-])OC[C@H]1O[C@@H](N2C=NC3=C2N=CN=C3N)[C@H](O)[C@@H]1OP(=O)([O-])[O-])[C@@H](O)C(=O)NCCC(=O)NCCS
- NAD(+) (MNXM8; chebi:57540), C21H26N7O14P2, charge -1, SMILES NC(=O)C1=CC=C[N+]([C@@H]2O[C@H](COP(=O)([O-])OP(=O)([O-])OC[C@H]3O[C@@H](N4C=NC5=C4N=CN=C5N)[C@H](O)[C@@H]3O)[C@@H](O)[C@H]2O)=C1
- H2O (WATER; mnx:WATER), H2O, charge 0, SMILES [H]O[H]

The same reaction in each source database:
- BiGG FAOXC6C4m (Fatty Acid Beta Oxidation (C6->C4), Mitochondrial): Acetyl-CoA + Flavin adenine dinucleotide reduced + H+ + Nicotinamide adenine dinucleotide - reduced + Butanoyl-CoA = Coenzyme A + Flavin adenine dinucleotide oxidized + H2O H2O + Nicotinamide adenine dinucleotide + Hexanoyl-CoA (n-C6:0CoA)
- VMH FAOXC6C4m: Water + Nicotinamide adenine dinucleotide + Coenzyme A + Flavin adenine dinucleotide oxidized + Hexanoyl-CoA (n-C6:0CoA) => h + Nicotinamide adenine dinucleotide - reduced + Acetyl-CoA + Flavin adenine dinucleotide reduced + Butanoyl-CoA
